The Bcl-2 (Bcl-2) Family (TC 1.A.21)

Transporter Classification Database family. Class 1: Channels/Pores; subclass 1.A: α-Type Channels. Superfamily: Bcl-2 Superfamily.

The Bcl-2 family consists of the apoptosis regulator Bcl-X and its homologues (Adams and Corey 1998). Bcl-X is a dominant regulator of programmed cell death in mammalian cells (Boise et al. 1993; Tsujimoto and Shimizu 2000). The long form (Bcl-X(L), displays cell death repressor activity but the short isoform (Bcl-X(S)) and the β-isoform (Bcl-Xβ) promote cell death. Bcl-X(L), Bcl-X(S) and Bcl-Xβ are three isoforms derived by alternative RNA splicing. Bcl-X(S) forms heterodimers with Bcl-2. Interaction of Bcl-2 with the outer mitochondrial membrane protein, voltage-dependent anion channel 1 (VDAC1) or with peptides derived from VDAC3 protects against cell death by inhibiting cytochrome c release. A direct interaction of Bcl-2 with bilayer-reconstituted purified VDAC was demonstrated, with Bcl-2 decreasing channel conductance (Arbel and Shoshan-Barmatz, 2010). Bcl-2 family members are integrators of survival and death signals (Schinzel et al. 2004).

A novel type of peptide-induced pore is not necessarily framed by a peptide structure (Qian et al., 2008). Peptide-induced pores in multiple bilayers form a periodically ordered lattice as analyzed by X-ray diffraction. The pores induced by Bax-derived helical peptides were at least partially framed by a lipid monolayer. Evidence suggested that the formation of such lipidic pores is a major mechanism for alpha-pore-forming proteins, including apoptosis-regulator Bax (Bcl2-associated X protein) (Qian et al., 2008). The ER-mitochondrion interface is a critical cell-signaling junction whereby Bcl-xL dynamically interacts with type 3 inositol 1,4,5-trisphosphate receptors (IP3R3) to coordinate mitochondrial Ca2+ transfer and alters cellular metabolism in order to increase the cells' bioenergetic capacity, particularly during periods of stress (Williams et al. 2016). Allosteric cross-talk between the hydrophobic cleft and the BH4 domain of Bcl-2 controls inositol 1,4,5-trisphosphate receptor activity (Shapovalov et al. 2022).

The high resolution structure of the monomeric soluble form of human Bcl-X(L) has been determined by both x-ray crystallography and NMR (Muchmore et al. 1996). The protein contains four domains Bcl-2 homology (BH) domains 1-4. The structure consists of two central primarily hydrophobic α-helices surrounded by amphipathic helices. The three functionally important Bcl-2 homology regions (BH1 BH2 and BH3) are in close spatial proximity. They form an elongated cleft that may provide the binding site for other Bcl-2 family members. The arrangement of the α-helices in Bcl-X(L) resembles that for diphtheria toxin (TC #1.C.7) and the colicins (TC #1.C.1). Diphtheria toxin forms a transmembrane pore and translocates the toxic catalytic domain into the animal cell cytoplasm. The colicins similarly form pores in lipid bilayers. Structural homology therefore suggests that Bcl-2 family members that contain the BH1 and BH2 domains (Bcl-X(L) Bcl-2 and Bax) function similarly.

These proteins are localized to the outer mitochondrial membrane of the animal cell where they are thought to form a complex with the voltage-dependent anion channel porin (VDAC; TC #1.B.8). Bcl-2 has been shown to regulate release of apoptogenic cytochrome c by promoting open channel formation by VDAC in response to cell death signals. Proteins of the Bcl-2 family are also present in the perinuclear envelope and are widely distributed in many body tissues. Their ability to form oligomeric pores in artificial lipid bilayers has been documented but the physiological significance of pore formation is not clear. Each of these proteins has distinctiveproperties including some degree of ion selectivity (Antonsson et al. 2000).

Bcl-X(L) is 233 amino acyl residues long and exhibits a single very hydrophobic putative transmembrane α-helical segment (residues 210-226) when in the membrane. A large conformational change analogous to that observed when the soluble protein encounters a lipid bilayer occurs when the protein is exposed to certain detergents. These may cause the internally buried putative TMS in the soluble form to become exposed initiating membrane insertion under normal physiological conditions. Homologues of Bcl-X include the Bax (rat; 192 aas; spQ63690) and Bak (mouse; 208 aas; spO08734) proteins which also influence apoptosis. Bcl-2 and Bcl-X(L) inhibit the NLRP1 inflammasome by loop domain-dependent suppression of ATP binding and oligomerization. Anti-apoptotic proteins Bcl-2 and Bcl-X(L) bind to and inhibit NLRP1 in cells. Bcl-2 and Bcl-X(L) inhibited caspase-1 activation induced by NLRP1 with a K(i) of approximately 10 nM. Bcl-2 and Bcl-X(L) also inhibit ATP binding to NLRP1, which is required for oligomerization of NLRP1, and Bcl-X(L) interferes with NLRP1 oligomerization. Deletion of the flexible loop regions of Bcl-2 and Bcl-X(L), which are located between the first and second alpha-helices of these anti-apoptotic proteins and which were previously shown to be required for binding NLRP1, abrogated the ability to inhibit caspase-1 activation, ATP binding and oligomerization of NLRP1 (Faustin et al., 2009).

Using isolated mitochondria, recombinant Bax and Bak have been shown to induce dye loss, swelling and cytochrome c release (Narita et al., 1998). All of these changes are dependent on Ca2+ and are prevented by cyclosporin A and bongkrekic acid, both of which are known to close permeability transition pores (megachannels). Coimmunoprecipitation studies revealed that Bax and Bak interact with VDAC to form permeability transition pores. Thus, even though they can form channels in artificial membranes at acidic pH, proapoptotic Bcl-2 family proteins (including Bax and Bak) probably induce the mitochondrial permeability transition and cytochrome c release by interacting with permeability transition pores, the most important component for pore fomation of which is VDAC (Shimizu et al., 1999). Willis et al. (2007) showed that Bax and Bak can mediate apoptosis without discernable association with the putative BH3-only activators (Bim, Bid, and Puma), even in cells with no Bim or Bid and reduced Puma. BH3-only proteins induce apoptosis primarily by engaging the multiple pro-survival relatives guarding Bax and Bak.

Kuwana et al. (2002) used cell-free systems and vesicular reconstitution from defined molecules to show that pore formation requires only Bid or its BH3-domain peptide, activated monomeric Bax, to produce large pores that allow passsage of 2 megadalton dextran molecules. The process required cardiolipin and was inhibited by the anti-apoptotic Bcl-XL (Kuwana et al., 2002). Thus, this report suggests that VDAC as well as other matrix and membrane mitochondrial proteins are not required for induction of apoptotic channel formation.

Early in mitochondria-mediated apoptosis, the mitochondrial outer membrane becomes permeable to proteins that, when released into the cytosol, initiate the execution phase of apoptosis. Proteins in the Bcl-2 family regulate this permeabilization, but the molecular composition of the mitochondrial outer membrane pore is under debate. Ceramides form stable channels (1.D.10) in mitochondrial outer membranes capable of passing the largest proteins known to exit mitochondria during apoptosis (Siskind et al., 2006). Bcl-2 proteins are not required for ceramide to form protein-permeable channels, but both recombinant human Bcl-x(L) and CED-9, the Caenorhabditis elegans Bcl-2 homologue, disassemble ceramide channels in the mitochondrial outer membranes. Bcl-x(L) and CED-9 disassemble ceramide channels in solvent-free planar phospholipid membranes. Thus, ceramide channel disassembly may result from direct interaction with these anti-apoptotic proteins (Siskind et al., 2008). Thus, ceramide channels may be one mechanism for releasing proteins from mitochondria during the induction phase of apoptosis.

BID, a proapoptotic BCL-2 family member, plays an essential role in the tumor necrosis factor alpha (TNF-alpha)/Fas death receptor pathway in vivo. Activation of the TNF-R1 receptor results in the cleavage of BID into truncated BID (tBID), which translocates to the mitochondria and induces the activation of BAX or BAK. In TNF-alpha-activated FL5.12 cells, tBID becomes part of a 45-kDa cross-linkable mitochondrial complex. Grinberg et al. (2005) described the biochemical purification of this complex and the identification of mitochondrial carrier homolog 2 (Mtch2; TC# 2.A.29.25.2) as part of this complex. Mtch2 is similar to members of the mitochondrial carrier family. Mtch2 is an integral outer membrane protein exposed on the surface of mitochondria. Mtch2 resides in a protein complex of ca. 185 kDa, and the addition of TNF-alpha to these cells leads to the recruitment of tBID and BAX to this complex. Thus, Mtch2 is a mitochondrial target of tBID. The Mtch2-resident complex probably participates in the mitochondrial apoptotic program (Grinberg et al., 2005; Gross, 2005).

Bax/Bak-dependent mitochondrial outer membrane permeabilization (MOMP) represents a central apoptotic event primarily controlled by Bcl-2 family proteins. Expression of active Bax/Bak in bacteria, the putative origin of mitochondria, has revealed functional similarities to the λ bacteriophage (λ) holin (Pang et al. 2011). As critical effectors for bacterial lysis, holin oligomers form membrane lesions, through which endolysins, muralytic enzymes, escape the cytoplasm to attack the cell wall at the end of the infection cycle. Active Bax/Bak, but not other Bcl-2 family proteins tested, displays holin behavior, causing bacterial lysis by releasing endolysin in an oligomerization-dependent manner. Replacing the holin gene with active alleles of Bax/Bak results in plaque-forming phages. Active Bax produces large membrane holes, the size of which are controlled by structural elements in the protein. Notably, lysis by active Bax is inhibited by Bcl-xL, and the lysis activity of the wild-type Bax is stimulated by a BH3-only protein. Together, these results mechanistically link MOMP to holin-mediated hole formation in the bacterial plasma membrane.

In healthy cells, Bax is largely cytosolic, but it translocates to the mitochondrial outer membrane (MOM) when cells receive an apoptotic stimulus. Like the prosurvival Bcl-2 proteins, cytosolic Bax comprises a globular bundle of nine α helices. The last hydrophobic helix (α9) may regulate Bax activity, as it either anchors Bax in the MOM or resides in a hydrophobic groove on the surface of cytosolic Bax. The homologous groove on the prosurvival proteins, comprising mainly α2 through α5, is the canonical binding site for BH3 domains from both BH3-only proteins and Bax or Bak (Czabotar et al. 2011).

In stressed cells, apoptosis ensues when Bcl-2 family members Bax or Bak oligomerize and permeabilize the MOM. The resulting release of cytochrome c and other proapoptotic proteins initiates a proteolytic cascade that ensures the cell's demise. Certain BH3-only relatives directly activate them to mediate this step. Czabotar et al. (2013) determined crystal structures of BaxΔC21 treated with detergents and BH3 peptides. The peptides bound the Bax canonical surface groove, but, unlike their complexes with prosurvival relatives, they dissociated Bax into two domains. The structures defined the sequence signature of activator BH3 domains and revealed how they activate Bax via its groove by favoring release of its BH3 domain. Bax helices α2-α5 alone adopted a symmetric homodimeric structure, supporting the proposal that two Bax molecules insert their BH3 domains into each other's surface groove to nucleate oligomerization. A planar lipophilic surface on this homodimer may engage the membrane. These observations define critical Bax transitions toward apoptosis.

The Bcl-2 (B-cell lymphoma 2) protein Bax (Bcl-2 associated X, apoptosis regulator) can commit cells to apoptosis via outer mitochondrial membrane permeabilization. Bax activity is controlled in healthy cells by prosurvival Bcl-2 proteins. C-terminal Bax transmembrane domain interactions have been implicated in Bax pore formation. Andreu-Fernández et al. 2017 showed that the isolated transmembrane domains of Bax, Bcl-xL (B-cell lymphoma-extra large), and Bcl-2 mediate interactions between Bax and prosurvival proteins inside the membrane in the absence of apoptotic stimuli. Bcl-2 protein transmembrane domains specifically homooligomerize and heterooligomerize in bacterial and mitochondrial membranes. Their interactions participate in the regulation of Bcl-2 proteins, thus modulating apoptotic activity.

Studies indicate that symmetric homodimers are the basic unit of pore formation in Bak and Bax. Each dimer contains an extended hydrophobic surface that lies on the outer membrane, and is anchored at either end by a transmembrane domain. Membrane-remodelling events such as positive membrane curvature have been reported to accompany apoptotic pore formation, suggesting that Bak and Bax form lipidic pores rather than proteinaceous pores. Uren et al. 2017 reviewed how clusters of dimers and their lipid-mediated interactions provide a molecular explanation for the heterogeneous assemblies of Bak and Bax observed during apoptosis.

The interaction between two core Bcl-2 family members, the executor pore-forming protein Bax and the truncated form of the activator protein Bid (tBid) have been determined. They have been imaged at the single particle level in a mitochondria-like planar supported lipid bilayer. The conformations of the proteins were inferred from their mobilities, and their transient interactions were detected using a single particle cross-correlation analysis. Both tBid and Bax have at least two different conformations in the membrane, and their affinities for one another increase by an order of magnitude when they pass from their loosely membrane-associated to their transmembrane form (Rose et al. 2021).

Melatonin attenuates liver ischemia-reperfusion (IR) injury via inhibiting the PGAM5-mPTP pathway (Shi et al. 2024). Phosphoglycerate mutase/protein phosphatase (PGAM5)-mediated cell death plays an important role in multiple liver diseases. This established a new paradigm in melatonin-mediated hepatocyte protection under the burden of I/R attack (Shi et al. 2024).

The generalized transport reactions for membrane-embedded, oligomeric Bcl-2 family members are:

cytochrome c (mitochondrial intermembrane space) cytochrome c (cytoplasm).

ions and small molecules (in) ⇌ ions and small molecules (out)